Reaction: benzoyl-CoA (MNXM1363941) + a reduced ferredoxin [iron-sulfur] cluster (MNXM169) + 2 ATP (MNXM3) + 2 H2O (WATER) = cyclohexa-1,5-diene-1-carbonyl-CoA (MNXM1657) + an oxidized ferredoxin [iron-sulfur] cluster (MNXM178) + 2 ADP (MNXM40333) + 2 phosphate (MNXM9)
Not balanced or not checked.

The same reaction in each source database:
- KEGG: Benzoyl-CoA + Reduced ferredoxin + 2 ATP + 2 H2O <=> Cyclohexa-1,5-diene-1-carbonyl-CoA + Oxidized ferredoxin + 2 Orthophosphate + 2 ADP
- ModelSEED: 2 H2O + 2 ATP + Benzoyl-CoA + Reducedferredoxin = 2 ADP + 2 Phosphate + Cyclohexa-1,5-dienecarbonyl-CoA + Oxidizedferredoxin

Names: cyclohexa-1,5-diene-1-carbonyl-CoA:ferredoxin oxidoreductase (aromatizing, ATP-forming); benzoyl-CoA reductase
EC numbers: 1.3.7.8 (benzoyl-CoA reductase)
Source identifiers: KEGG R02451, ModelSEED rxn39342
MetaNetX MNXR107515
